Target: NSMCE3
Organism: Homo sapiens
Identifier: Q96MG7
Protein name: Non-structural maintenance of chromosomes element 3 homolog

Regulation collected from pathway and interaction resources:
ATM (Serine-protein kinase ATM) acts on NSMCE3 [SPIKE; PMID 17525332]
AR (Androgen receptor) regulates transcription of NSMCE3 [HTRIdb; PMID 20610535]
FOXP3 (Forkhead box protein P3) regulates transcription of NSMCE3 [HTRIdb; PMID 20554955]
HIF1A (Hypoxia-inducible factor 1-alpha) regulates transcription of NSMCE3 [HTRIdb; PMID 19828020]
Binding partners, no direction known: EID3 [HINT, IntAct, Lit-BM-17; PMID 21364888, 32389690, 33961781, 26186194]; NSMCE4A [HINT, IntAct; PMID 20864041, 21364888, 27427983, 33961781]; PJA1 [HINT, IntAct; PMID 20864041, 30185588, 33961781]; SMC6 [HINT, IntAct; PMID 18086888, 26496610, 27427983, 33961781]

Intercellular roles and location: intracellular, transmembrane